otop1 ZDB-PUB-190605-8
Organism: Danio rerio
Type: Gene Ontology causal activity model

Activities:
1. proton channel activity, enabled by otop1 [PMID 31160780]
   occurs in: membrane [PMID 31160780]
   part of: proton transmembrane transport [PMID 31160780]
2. identical protein binding, enabled by otop1 [PMID 31160780]
   input: otop1 [PMID 31160780]
3. cholesterol binding, enabled by otop1 [PMID 31160780]

Gene products: otop1